Pathway figure: Upstream regulatory molecules of Slit/Robo
Paper: The Role of the Slit/Robo Signaling Pathway. Mingfu Tong, et al. J Cancer. 2019;10(12):2694-2705. PMC6584916, F5
Automatic matches of the figure's words to Homo sapiens gene names (unchecked): PML, SLIT3, SLIT2, SUZ12, EZH2, EED, MIR383, MIR9-2, USP33, ROBO2, ROBO3, ROBO1

Caption: Upstream regulatory molecules of Slit/Robo. Slit and Robo can be regulated either at the genetic or protein level in a variety of ways, such as through DNA, RNA and protein modification.
